Text mining of the figure suggests these Homo sapiens genes: ANGPT1, ANGPT2, ANGPT4, AREG, BDNF, CSF1, EFNA1, EFNA2, EFNA3, EFNA4, EFNA5, EGF, EREG, FGF1, FGF10, FGF16, FGF17, FGF18, FGF19, FGF2, FGF20, FGF21, FGF22, FGF23, FGF3, FGF4, FGF5, FGF6, FGF7, FGF8, FGF9, FLT3LG, HGF, IGF1, IGF2, INS, KITLG, NGF, NTF3, NTF4, PDGFA, PDGFB, PDGFC, PDGFD, PGF, TGFA, VEGFA, VEGFB, VEGFC, VEGFD, PDGFRB, PDGFRA, NFIA, NFIB, NFIC, NFIX, ESCO1, WNT1, WNT2, WNT2B, WNT3, WNT3A, WNT4, WNT6, WNT7A, WNT7B, WNT8A, WNT8B, WNT9A, WNT9B, WNT10A, WNT10B, WNT11, WNT16, WNT5A, WNT5B, PTEN, ARID1A

Caption: Key Molecular Pathways in Endometrial Carcinoma: ARID1A, PTEN, and Wnt Signaling Mutations, and PI3K Activation lead to Tumorigenesis. Receptor Tyrosine Kinases (RTK) – Growth factors, such as VEGFR/PDGFR, activate RTKs, triggering the PI3K pathway. PI3K Activation–This leads to the conversion of PIP2 to PIP3, which PTEN normally regulates. However, PTEN inactivation disrupts this control, contributing to tumorigenesis. ARID1A Mutation–Mutations in ARID1A disrupt the function of the BAF250a complex, a critical player in chromatin remodeling, further contributing to gene dysregulation and cancer progression. Wnt Pathway Mutation–Mutations in the Wnt signaling pathway also play a role by activating downstream targets that promote cell proliferation and inhibit normal gene regulatory mechanisms
Paper: A brief review of Lynch syndrome: understanding the dual cancer risk between endometrial and colorectal cancer. Sneha Pallatt, et al. Oncol Rev. 2025;19(NA). PMC12122774, F3
Pathway figure: Key Molecular Pathways in Endometrial Carcinoma: ARID1A, PTEN, and Wnt Signaling Mutations, and PI3K Activation lead to Tumorigenesis
